Pathway figure: A Methylated Phosphate Group and Four Amide-linked Acyl Chains in Leptospira interrogans Lipid A. The Membrane Anchor of an Unusual Lipopolysaccharide that Activates TLR2
Paper: A Methylated Phosphate Group and Four Amide-linked Acyl Chains in Leptospira interrogans Lipid A. The Membrane Anchor of an Unusual Lipopolysaccharide that Activates TLR2. Nanette L. S. Que-Gewirth, et al. J Biol Chem. ;279(24):25420-25429. PMC2556802, F9
Text mining of the figure suggests these Homo sapiens genes: NDUFAB1

Caption: Highly significant orthologs of all of the indicated enzymes () are encoded in the L. interrogans serovar Lai genome (). The methyl transferase responsible for the formation of the unusual 1-methylphosphate group of L. interrogans lipid A utilizes S-adenosyl-methionine as the donor ().
